Globoside GlcNAcGb3Cer (d18:1(4E))

SwissLipids class SLM:000758245.
Synonyms: beta-D-GlcNAc-(1->3)-alpha-D-Gal-(1->4)-beta-D-Gal-(1->4)-beta-D-Glc-(1<->1')-ceramide(d18:1(4E))
Parent class: Globoside GlcNAcGb3Cer
Formula: C45H79N2O23R
SMILES: [C@H]([C@@H](/C=C/CCCCCCCCCCCCC)O)(NC(=O)*)CO[C@@H]1O[C@@H]([C@@H](O[C@@H]2O[C@@H]([C@H](O[C@@H]3[C@@H]([C@@H](O[C@H]4[C@@H]([C@H]([C@H](O)[C@H](O4)CO)O)NC(C)=O)[C@H]([C@H](O3)CO)O)O)[C@@H]([C@H]2O)O)CO)[C@@H]([C@H]1O)O)CO
ChEBI: CHEBI:141182
Lipid structures in the class: 85